Candidate Homo sapiens genes, from OCR of the figure and alias matching: TNF, CXCR4, STAT3

Caption: Calebin A as anti-inflammatory pathway modulator. Calebin A modulates the NF-κB cascade via both the canonical and non-canonical pathways and can therefore be useful in the prevention or co-treatment of inflammation, chronic diseases or cancers. TNF, tumor necrosis factor; TNF-R, tumor necrosis factor receptor; RANK, receptor activator of NF-κB; RANKL, receptor activator of NF-κB ligand; IκB, inhibitor nuclear factor of kappa light poly-peptide gene enhancer in B-cells; NF-κB, nuclear factor kappa-light-chain-enhancer of activated B-cells; IL, interleukin; MMP, matrix metalloproteinase; COX-2, cyclooxygenase-2; CXCR4, C-X-C chemokine receptor type 4; Bcl-xL, B-cell lymphoma-extra-large; IAP - inhibitor of apoptosis protein; STAT3, signal transducer and activator of transcription 3; VEGF, vascular endothelial growth factor.
Paper: Multifunctionality of Calebin A in inflammation, chronic diseases and cancer. Aranka Brockmueller, et al. Front Oncol. 2022;12:962066. PMC9523377, F3
Pathway figure: Multifunctionality of Calebin A in inflammation, chronic diseases and cancer
